Type: protein
Organism: Homo sapiens

Curated causal relations that act on it:
PKA (protein family: PRKACA, PRKACG, PRKACB) destabilizes [this protein] by phosphorylation at Thr601 (LKKFRSStSSSLGDK).
  Evidence (PMID 15955806; Homo sapiens, HEK-293 cell): In parallel experiments, it was shown that recombinant PKA catalytic subunits (Fig. 3A) or cell extracts from GIP-stimulated GIPR-HEK293-KV cells (Fig. 3B) increased phosphorylation of KV1.4, and active PKA phosphorylated Thr-601 in the C terminus of KV1.4 (Fig. 3D). These results therefore provide compelling evidence for a role for GIP-induced down-regulation of KV1.4, via phosphorylation-dependent endocytosis of the channel protein, in the modulation of insulin secretion.

PKA (protein family: PRKACA, PRKACG, PRKACB) down-regulates the activity of [this protein] by phosphorylation at Thr601 (LKKFRSStSSSLGDK).
  Evidence (PMID 15955806; Homo sapiens, HEK-293 cell; done): In GIP receptor-expressing HEK293 cells, GIP reduced A-type peak ionic current amplitude of K(V)1.4 via activation of protein kinase A (PKA). Using mutant forms of K(V)1.4 with Ala-Ser/Thr substitutions in a potential PKA phosphorylation site, C-terminal phosphorylation was shown to be linked to GIP-mediated current amplitude decreases.

LNX1 (E3 ubiquitin-protein ligase LNX) destabilizes [this protein] by ubiquitination.
  Evidence (PMID 22889411; in vitro): We used the Ligand of Numb protein X (LNX) family of E3s, a group of PDZ domain-containing RING-type E3 ubiquitin ligases, to demonstrate the feasibility of this strategy. Many potential substrates of LNX E3s were identified. Eight of the nine selected candidates were ubiquitinated in vitro, and two novel endogenous substrates, PDZ-binding kinase (PBK) and breakpoint cluster region protein (BCR), were confirmed in vivo.The C-terminal LNX1 PDZ1-binding motifs of the ATP-binding cassette, subfamily A member 1 (ABC-1), PBK, glutamate receptor, ionotropic, N-methyl d-aspartate 1 (GRIN1), and Claudin-17 significantly promoted the ubiquitination of the corresponding artificial degrons by LNX1ΔPDZ234.

Regulated entity: KCNA4
Identifier: P22459
Protein name: Potassium voltage-gated channel subfamily A member 4